Pathway figure: Simplified model of signaling pathway governing acquired thermotolerance in plants
Paper: Integration between ROS Regulatory Systems and Other Signals in the Regulation of Various Types of Heat Responses in Plants. Kazuma Katano, et al. Int J Mol Sci. 2018 Nov;19(11):3370. PMC6274784, F2

Caption: Simplified model of signaling pathway governing acquired thermotolerance in plants. Heat shock transcription factors (HSFs), including heat shock transcription factor A2 (HSFA2), modulated by a network of ROS, Ca2+, and NO signaling, might function as master regulators of this pathway. HSFA2 might be also regulated by small ubiquitin-like modifier (SUMO)ylation via the function of SUMO E3 ligase (SIZ1). Basic leucine zipper protein 28 (bZIP28) might act as a downstream signal of HSFA2 activated by ROS signaling. Rectangles indicate proteins; the gray diamond indicates microRNA (miRNA); ellipses indicate other signaling molecules, e.g., Ca2+ ions, ABA, ROS, and NO; black arrows indicate positive regulation; T-shaped lines indicate negative regulation; blue dotted arrows indicate activation of gene expression; yellow circle indicates the nucleus; orange ovals indicate the endoplasmic reticulum. Heat stimuli and key signaling molecules (Ca2+, ROS and NO) are indicated in red characters. Names of cellular components are indicated in underlined characters. The pathways that can be hypothesized but not clearly evidenced in previous studies are marked with “?”.
